MetaCyc pathway: homofuraneol biosynthesis

3 reactions in ModelSEED biochemistry, ordered through shared intermediates.

1. rxn48068 | unnamed reaction | RIBOSE => 2 H2O + H+ + 4-hydroxy-5-methyl-3-2H-furanone
2. rxn25665 | RXN-9560.c | H+ + Acetaldehyde + 4-hydroxy-5-methyl-3-2H-furanone => H2O + (2E)-2-ethylidene-4-hydroxy-5-methyl-3(2H)-furanone
3. rxn25669 | RXN-9564.c | NADPH + (2E)-2-ethylidene-4-hydroxy-5-methyl-3(2H)-furanone <=> NADP + 2-ethyl-4-hydroxy-2-methyl-3(2H)-furanone

Classes: Secondary Metabolite Biosynthesis